RASA1 (RAS p21 protein activator (GTPase activating protein) 1)
Signalling relations curated in SPIKE. Organism: Homo sapiens.

Member of: RASGAPs (family)
Downstream: RASA1 regulates (effect not stated) HTT. Extracted automatically from Kegg XML filespath:hsa05040
Interacts with: LYN [PMID 8395016]; PDGFRB (IP) [PMID 16713569]; FYN (IP) [PMID 16713569]; PTK2B (IP) [PMID 16713569]; ERBB2 [PMID 16273093]; ALK (IP) [PMID 16713569]; ERBB3 [PMID 16273093]; ANXA6 (IP) [PMID 16189514]; RASSF7 [PMID 9219684]; ERBB4 [PMID 16273093]; ZAP70 (IP) [PMID 7760813, 16189514]; NCK1 (IP) [PMID 16189514]; HTT (IP) [PMID 9079622, 16713569]; FES (IP) [PMID 16189514]; KHDRBS1 (IP) [PMID 16713569]; TSC1 (Y2H) [PMID 17355907]; DOK1 [PMID 10640270]; EGFR [PMID 1633149, 16273093]; PXN (IP) [PMID 16713569]; DDX5 [PMID 7537265]; HRAS (IP) [PMID 16713569]; PDE6D (IP) [PMID 16189514]; KIT [PMID 11071635]; PIK3R1 (IP) [PMID 16713569]; GRB2 (IP) [PMID 16713569]
Interacts with: HCK (IP) [PMID 16189514]; SRC (IP) [PMID 16713569]; DNAJA3 (IP) [PMID 16713569]; DOK2 (IP) [PMID 9697832, 16189514]; ARHGAP1 (IP) [PMID 16189514]; RACK1 (IP) [PMID 16189514]